Network: N-Glycan precursor biosynthesis, Glc-6P to UDP-Glu
KEGG network element N00673, Homo sapiens
Type: Reference

## Definition
Glc-6P -- PGM1/2 >> UGP2 -> UDP-Glc

## Steps
(1) Glc-6P (alpha-D-Glucose 6-phosphate) is converted or moved to UDP-Glc (UDP-glucose) by PGM1/2 (PGM1, PGM2), then UGP2.

## Metabolites
  alpha-D-Glucose 6-phosphate (C00668)
  UDP-glucose (C00029)

## Genes
  PGM1; phosphoglucomutase 1 (GeneID 5236)
  PGM2; phosphoglucomutase 2 (GeneID 55276)
  UGP2; UDP-glucose pyrophosphorylase 2 (GeneID 7360)

## Network maps
  N-Glycan biosynthesis (nt06015)

## Pathways
  Amino sugar and nucleotide sugar metabolism (hsa00520)
